A compound

Properties
  Formula: C19H24O2
  Exact mass: 284.1776
  Mol weight: 284.3927

This compound is 1-Methylestra-1,3,5(10),6-tetraene-3,17beta-diol.
KEGG compound C15255

Cross-references
  PubChem: 17396252
  ChEBI: 79757
  NIKKAJI: J109.870E
